EC 1.13.11.74, 2-aminophenol 1,6-dioxygenase (SABIO-RK enzyme)
Class: Oxidoreductases > Acting on single donors with incorporation of molecular oxygen > With incorporation of two atoms of oxygen

Reactions measured:
- O2 + 2-Aminophenol <-> 2-Aminomuconate semialdehyde